Candidate Homo sapiens genes, from OCR of the figure and alias matching: AKT3, IKBKB, AKT2, CHUK, IKBKG, HSP90B1, HSP90AB1, HSP90AA1, AKT1, TRAP1

Caption: The schematic diagram delineating the Hsp90–NF-κB–Beclin1 pathway involved in the selenite-induced apoptosis and autophagy of NB4 cells. Sodium selenite decreased Hsp90 expression, which occurred through some unknown transcription factors and attenuated the interaction of Hsp90 with IKK, which suppressed the activation and nuclear translocation of NF-κB. The inactivated NF-κB then suppressed becn1 transcription and anti-apoptotic genes, leading to a cell signaling switch from autophagy to apoptosis and, finally, irreversible cell death. This mechanism probably mediates the selenite-induced regulatory balance of apoptosis and autophagy in NB4 cells.
Paper: Heat shock protein 90–mediated inactivation of nuclear factor-κB switches autophagy to apoptosis through becn1 transcriptional inhibition in selenite-induced NB4 cells. Qian Jiang, et al. Mol Biol Cell. 2011 Apr 15;22(8):1167-1180. PMC3078072, F8
Pathway figure: Schematic diagram delineating the Hsp90–NFKB–Beclin1 pathway involved in the selenite-induced apoptosis and autophagy of NB4 cells
